Reaction: glutathione disulfide + 2 H2O = 2 glutathione + H2O2
Mass and charge balanced.

The same reaction in each source database:
- BiGG: Oxidized glutathione + 2 H2O H2O = 2 Reduced glutathione + Hydrogen peroxide
- BiGG: 2 H2O H2O + Oxidized glutathione = Hydrogen peroxide + 2 Reduced glutathione
- KEGG: Hydrogen peroxide + 2 Glutathione <=> Glutathione disulfide + 2 H2O
- MetaCyc: 2 glutathione + hydrogen peroxide => glutathione disulfide + 2 H2O
- Rhea: 2 glutathione + H2O2 = glutathione disulfide + 2 H2O
- SABIO-RK: H2O2 + 2 Reduced glutathione = 2 H2O + Oxidized glutathione
- ModelSEED: H2O2 + 2 GSH = 2 H2O + Oxidized glutathione
- VMH: Hydrogen peroxide + 2 Reduced glutathione => 2 Water + Oxidized glutathione
- VMH: 2 Reduced glutathione + Hydrogen peroxide => 2 Water + Oxidized glutathione

Names: Glutathioneperoxidase(apicoplast); Glutathione peroxidase; Glutathione peridoxase; Glutathione peroxidase mitochondria; glutathione:hydrogen-peroxide oxidoreductase; GLUTATHIONE PEROXIDASE 6; GSH peroxidase; Glutathione peroxidase 1; Glutathione:hydrogen-peroxide oxidoreductase; R00274; glutathione peridoxase; glutathione peroxidase; reduced glutathione peroxidase; selenium-glutathione peroxidase; GLUTATHIONE-PEROXIDASE-RXN.m; rxn337_x; GLUTATHIONE-PEROXIDASE-RXN.d
EC numbers: 1.11.1.9 (glutathione peroxidase)
Source identifiers: BiGG GTHP_api, BiGG GTHPe, BiGG GTHPi, BiGG GTHPm, BiGG GTHPx, KEGG R00274, MetaCyc GLUTATHIONE-PEROXIDASE-RXN, Rhea 16833, SABIO-RK 376, ModelSEED rxn00205, ModelSEED rxn27891, ModelSEED rxn33345, ModelSEED rxn33349, VMH GTHP, VMH GTHPe, VMH GTHPm
MetaNetX MNXR100446
